Organism: Homo sapiens

Regulation collected from pathway and interaction resources:
1. ARFGAP1 (ADP-ribosylation factor GTPase-activating protein 1) inhibits [this gene product] [HPRD, Wang; PMID 12379802]
2. ATM (Serine-protein kinase ATM) acts on [this gene product] [SPIKE; PMID 17525332]
3. PDGFRB (Platelet-derived growth factor receptor beta) acts on [this gene product] [HPRD, PhosphoPoint; PMID 9207175]
4. Signalling regulators without a cited paper, each inhibits [this gene product]: ARF1, GGA3 [Wang]
5. Signalling regulators without a cited paper, each activates [this gene product]: ASAP1, GIT1, GIT2, MYB, YKT6 [Wang]
6. AR (Androgen receptor) regulates transcription of [this gene product] [HTRIdb; PMID 20610535]
7. Binding partners, no direction known: ARCN1 [HINT, HPRD; PMID 35271311, 9751720, 8940050]; COPB1 [HINT, Lit-BM-17, SPIKE; PMID 10921873, 35271311, 9751720, 8940050, 16713569]; COPB2 [HINT, HPRD, Lit-BM-17; PMID 10921873, 35271311, 9751720, 8537409, 8940050, 14729954]; COPE [BioGRID, HINT, HPRD, IntAct, Lit-BM-17, SPIKE; PMID 31712447, 10921873, 33961781, 35271311, 8858162, 9482852, 9751720, 16169070]; MTNR1B [HPRD, SPIKE; PMID 17215244, 17145710]; SACM1L [HINT, HPRD; PMID 14527956, 35271311]; SLC25A11 [HPRD, SPIKE; PMID 16169070]

Intercellular roles and location: ecm, intracellular, ligand, secreted

Target: COPA
Identifier: P53621
Protein name: Coatomer subunit alpha